XMP biosynthesis via salvage pathway in Streptococcus pneumoniae (strain ATCC 700669 / Spain 23F-1)

Class: Purine metabolism

Sub-pathway: XMP from xanthine
Step 1 of 1: Xanthine phosphoribosyltransferase, gene xpt (SPN23F18620), UniProt B8ZN87, EC 2.4.2.22
  XMP + diphosphate = xanthine + 5-phospho-alpha-D-ribose 1-diphosphate [RHEA:10800]
  Location: Cytoplasm
  Evidence for the pathway: by sequence model
